# LacI family transcriptional regulator, ebg operon repressor
KEGG ortholog K12113
Symbol: ebgR

## Functional classification
  KEGG Orthology (KO) > Brite Hierarchies > Protein families: genetic information processing > Transcription factors
  Transcription factors > Prokaryotic type > Helix-turn-helix > LacI family

## Genes in model organisms
  Escherichia coli K-12 MG1655: ebgR

## Cross-references
  COG: COG1609
